CIN85-SH3GL3 complex

Organism: Homo sapiens

Subunits:
Endophilin-A3 (SH3GL3, UniProt Q99963). Implicated in endocytosis. May recruit other proteins to membranes with high curvature (By similarity).
SH3 domain-containing kinase-binding protein 1 (SH3KBP1, UniProt Q96B97). Adapter protein involved in regulating diverse signal transduction pathways. Involved in the regulation of endocytosis and lysosomal degradation of ligand-induced receptor tyrosine kinases, including EGFR and MET/hepatocyte growth factor receptor, through a association with CBL and endophilins. The association with CBL, and thus the receptor internalization, may inhibited by an interaction with PDCD6IP and/or SPRY2. Involved in regulation of ligand-dependent endocytosis of the IgE receptor. Attenuates phosphatidylinositol 3-kinase activity by interaction with its regulatory subunit (By similarity). May be involved in regulation of cell adhesion; promotes the interaction between TTK2B and PDCD6IP. May be involved in the regulation of cellular stress response via the MAPK pathways through its interaction with MAP3K4. Is involved in modulation of tumor necrosis factor mediated apoptosis. Plays a role in the regulation of cell morphology and cytoskeletal organization. Required in the control of cell shape and migration.